iECO103_1326: Transport, Outer Membrane Porin (part 1 of 2)
Organism: Escherichia coli O103:H2 str. 12009
271 reactions and 7 genes.

1. (R)-Propane-1,2-diol transport via diffusion (extracellular to periplasm) (12PPDRtex)
   (R)-Propane-1,2-diol [extracellular space] ⇌ (R)-Propane-1,2-diol [periplasm]
   Genes: phoE [ECO103_0256] or ompF [ECO103_0974] or ompN [ECO103_1512] or ompC [ECO103_2691]

2. (S)-Propane-1,2-diol transport via diffusion (extracellular to periplasm) (12PPDStex)
   (S)-Propane-1,2-diol [extracellular space] ⇌ (S)-Propane-1,2-diol [periplasm]
   Genes: phoE [ECO103_0256] or ompF [ECO103_0974] or ompN [ECO103_1512] or ompC [ECO103_2691]

3. 23cAMP transport via diffusion (extracellular to periplasm) (23CAMPtex)
   2',3'-Cyclic AMP [extracellular space] ⇌ 2',3'-Cyclic AMP [periplasm]
   Genes: phoE [ECO103_0256] or ompF [ECO103_0974] or ompN [ECO103_1512] or ompC [ECO103_2691]

4. 23cCMP transport via diffusion (extracellular to periplasm) (23CCMPtex)
   2',3'-Cyclic CMP [extracellular space] ⇌ 2',3'-Cyclic CMP [periplasm]
   Genes: phoE [ECO103_0256] or ompF [ECO103_0974] or ompN [ECO103_1512] or ompC [ECO103_2691]

5. 23cGMP transport via diffusion (extracellular to periplasm) (23CGMPtex)
   2',3'-Cyclic GMP [extracellular space] ⇌ 2',3'-Cyclic GMP [periplasm]
   Genes: phoE [ECO103_0256] or ompF [ECO103_0974] or ompN [ECO103_1512] or ompC [ECO103_2691]

6. 23cUMP transport via diffusion (extracellular to periplasm) (23CUMPtex)
   2',3'-Cyclic UMP [extracellular space] ⇌ 2',3'-Cyclic UMP [periplasm]
   Genes: phoE [ECO103_0256] or ompF [ECO103_0974] or ompN [ECO103_1512] or ompC [ECO103_2691]

7. 2,3-diaminopropionate transport via diffusion (23DAPPAtex)
   2,3-diaminopropionate [extracellular space] ⇌ 2,3-diaminopropionate [periplasm]
   Genes: phoE [ECO103_0256] or ompF [ECO103_0974] or ompN [ECO103_1512] or ompC [ECO103_2691]

8. Meso-2,6-Diaminoheptanedioate transport via diffusion (extracellular to periplasm) (26DAHtex)
   Meso-2,6-Diaminoheptanedioate [extracellular space] ⇌ Meso-2,6-Diaminoheptanedioate [periplasm]
   Genes: phoE [ECO103_0256] or ompF [ECO103_0974] or ompN [ECO103_1512] or ompC [ECO103_2691]

9. 4-aminobutyrate transport via diffusion (extracellular to periplasm) (ABUTtex)
   4-Aminobutanoate [extracellular space] ⇌ 4-Aminobutanoate [periplasm]
   Genes: phoE [ECO103_0256] or ompF [ECO103_0974] or ompN [ECO103_1512] or ompC [ECO103_2691]

10. Acetoacetate transport via diffusion (extracellular to periplasm) (ACACtex)
   Acetoacetate [extracellular space] ⇌ Acetoacetate [periplasm]
   Genes: phoE [ECO103_0256] or ompF [ECO103_0974] or ompN [ECO103_1512] or ompC [ECO103_2691]

11. Acetaldehyde transport via diffusion (extracellular to periplasm) (ACALDtex)
   Acetaldehyde [extracellular space] ⇌ Acetaldehyde [periplasm]
   Genes: phoE [ECO103_0256] or ompF [ECO103_0974] or ompN [ECO103_1512] or ompC [ECO103_2691]

12. N-acetyl-D-galactosamine 1-phosphate transport via diffusion (extracellular to periplasm) (ACGAL1Ptex)
   N-Acetyl-D-galactosamine 1-phosphate [extracellular space] ⇌ N-Acetyl-D-galactosamine 1-phosphate [periplasm]
   Genes: phoE [ECO103_0256] or ompF [ECO103_0974] or ompN [ECO103_1512] or ompC [ECO103_2691]

13. N-acetyl-D-galactosamine transport via diffusion (extracellular to periplasm) (ACGALtex)
   N-Acetyl-D-galactosamine [extracellular space] ⇌ N-Acetyl-D-galactosamine [periplasm]
   Genes: phoE [ECO103_0256] or ompF [ECO103_0974] or ompN [ECO103_1512] or ompC [ECO103_2691]

14. N-acetyl-D-glucosamine 1-phosphate transport via diffusion (extracellular to periplasm) (ACGAM1Ptex)
   N-Acetyl-D-glucosamine 1-phosphate [extracellular space] ⇌ N-Acetyl-D-glucosamine 1-phosphate [periplasm]
   Genes: phoE [ECO103_0256] or ompF [ECO103_0974] or ompN [ECO103_1512] or ompC [ECO103_2691]

15. N-Acetyl-D-glucosamine transport via diffusion (extracellular to periplasm) (ACGAtex)
   N-Acetyl-D-glucosamine [extracellular space] ⇌ N-Acetyl-D-glucosamine [periplasm]
   Genes: phoE [ECO103_0256] or ompF [ECO103_0974] or ompN [ECO103_1512] or ompC [ECO103_2691]

16. LalaDgluMdap (tripeptide) transport via diffusion (extracellular to periplasm) (3PEPTtex)
   L-alanine-D-glutamate-meso-2,6-diaminoheptanedioate [extracellular space] ⇌ L-alanine-D-glutamate-meso-2,6-diaminoheptanedioate [periplasm]
   Genes: phoE [ECO103_0256] or ompF [ECO103_0974] or ompN [ECO103_1512] or ompC [ECO103_2691]

17. 3UMP transport via diffusion (extracellular to periplasm) (3UMPtex)
   3 UMP [extracellular space] ⇌ 3 UMP [periplasm]
   Genes: phoE [ECO103_0256] or ompF [ECO103_0974] or ompN [ECO103_1512] or ompC [ECO103_2691]

18. 4-hydroxyphenylacetaldehyde transport via diffusion (extracellular to periplasm) (4HOXPACDtex)
   4-Hydroxyphenylacetaldehyde [extracellular space] ⇌ 4-Hydroxyphenylacetaldehyde [periplasm]
   Genes: phoE [ECO103_0256] or ompF [ECO103_0974] or ompN [ECO103_1512] or ompC [ECO103_2691]

19. LalaDgluMdapDala (pentapeptide) transport via diffusion (extracellular to periplasm) (4PEPTtex)
   L-alanine-D-glutamate-meso-2,6-diaminoheptanedioate-D-alanine [extracellular space] ⇌ L-alanine-D-glutamate-meso-2,6-diaminoheptanedioate-D-alanine [periplasm]
   Genes: phoE [ECO103_0256] or ompF [ECO103_0974] or ompN [ECO103_1512] or ompC [ECO103_2691]

20. 5-Dehydro-D-gluconate transport via diffusion (extracellular to periplasm) (5DGLCNtex)
   5-Dehydro-D-gluconate [extracellular space] ⇌ 5-Dehydro-D-gluconate [periplasm]
   Genes: phoE [ECO103_0256] or ompF [ECO103_0974] or ompC [ECO103_2691] or ompN [ECO103_1512]

21. N-acetyl-D-mannosamine transport via diffusion (extracellular to periplasm) (ACMANAtex)
   N-Acetyl-D-mannosamine [extracellular space] ⇌ N-Acetyl-D-mannosamine [periplasm]
   Genes: phoE [ECO103_0256] or ompF [ECO103_0974] or ompN [ECO103_1512] or ompC [ECO103_2691]

22. 5-Methylthio-D-ribose transport via proton diffusion (extracellular to periplasm) (5MTRtex)
   5-Methylthio-D-ribose [extracellular space] ⇌ 5-Methylthio-D-ribose [periplasm]
   Genes: ompN [ECO103_1512] or ompF [ECO103_0974] or ompC [ECO103_2691] or phoE [ECO103_0256]

23. N-acetylmuramate transport via diffusion (extracellular to periplasm) (ACMUMtex)
   N-Acetylmuramate [extracellular space] → N-Acetylmuramate [periplasm]
   Genes: phoE [ECO103_0256] or ompF [ECO103_0974] or ompN [ECO103_1512] or ompC [ECO103_2691]

24. Agmatine transport via diffusion (extracellular to periplasm) (AGMtex)
   Agmatine [extracellular space] ⇌ Agmatine [periplasm]
   Genes: phoE [ECO103_0256] or ompF [ECO103_0974] or ompN [ECO103_1512] or ompC [ECO103_2691]

25. O-Acetyl-L-serine transport via diffusion (extracellular to periplasm) (ACSERtex)
   O-Acetyl-L-serine [extracellular space] ⇌ O-Acetyl-L-serine [periplasm]
   Genes: ompN [ECO103_1512] or ompC [ECO103_2691] or phoE [ECO103_0256] or ompF [ECO103_0974]

26. Acetate transport via diffusion (extracellular to periplasm) (ACtex)
   Acetate [extracellular space] ⇌ Acetate [periplasm]
   Genes: phoE [ECO103_0256] or ompF [ECO103_0974] or ompN [ECO103_1512] or ompC [ECO103_2691]

27. Adenine transport via diffusion (extracellular to periplasm) (ADEtex)
   Adenine [extracellular space] ⇌ Adenine [periplasm]
   Genes: phoE [ECO103_0256] or ompF [ECO103_0974] or ompN [ECO103_1512] or ompC [ECO103_2691]

28. Alpha-ketoglutarate transport via diffusion (extracellular to periplasm) (AKGtex)
   2-Oxoglutarate [extracellular space] ⇌ 2-Oxoglutarate [periplasm]
   Genes: phoE [ECO103_0256] or ompF [ECO103_0974] or ompN [ECO103_1512] or ompC [ECO103_2691]

29. D-alanyl-D-alanine (DalaDala) transport via diffusion (extracellular to periplasm) (ALAALAtex)
   D-Alanyl-D-alanine [extracellular space] ⇌ D-Alanyl-D-alanine [periplasm]
   Genes: phoE [ECO103_0256] or ompF [ECO103_0974] or ompN [ECO103_1512] or ompC [ECO103_2691]

30. L-alanine transport via diffusion (extracellular to periplasm) (ALAtex)
   L-Alanine [extracellular space] ⇌ L-Alanine [periplasm]
   Genes: phoE [ECO103_0256] or ompF [ECO103_0974] or ompN [ECO103_1512] or ompC [ECO103_2691]

31. Allose transport via diffusion (extracellular to periplasm) (ALLtex)
   D-Allose [extracellular space] ⇌ D-Allose [periplasm]
   Genes: phoE [ECO103_0256] or ompF [ECO103_0974] or ompN [ECO103_1512] or ompC [ECO103_2691]

32. Allantoin transport via diffusion (extracellular to periplasm) (ALLTNtex)
   Allantoin [extracellular space] ⇌ Allantoin [periplasm]
   Genes: phoE [ECO103_0256] or ompF [ECO103_0974] or ompN [ECO103_1512] or ompC [ECO103_2691]

33. Arbutin transport via diffusion (extracellular to periplasm) (ARBTtex)
   Arbutin [extracellular space] → Arbutin [periplasm]
   Genes: ompC [ECO103_2691] or ompN [ECO103_1512] or phoE [ECO103_0256] or ompF [ECO103_0974]

34. L-arabinose transport via diffusion (extracellular to periplasm) (ARBtex)
   L-Arabinose [extracellular space] ⇌ L-Arabinose [periplasm]
   Genes: phoE [ECO103_0256] or ompF [ECO103_0974] or ompN [ECO103_1512] or ompC [ECO103_2691]

35. AMP transport via diffusion (extracellular to periplasm) (AMPtex)
   AMP [extracellular space] ⇌ AMP [periplasm]
   Genes: ompC [ECO103_2691] or ompF [ECO103_0974] or ompN [ECO103_1512] or phoE [ECO103_0256]

36. GlcNAc-anhMurNAc transport via diffusion (extracellular to periplasm) (ANHGMtex)
   N-Acetyl-D-glucosamine(anhydrous)N-Acetylmuramic acid [extracellular space] ⇌ N-Acetyl-D-glucosamine(anhydrous)N-Acetylmuramic acid [periplasm]
   Genes: phoE [ECO103_0256] or ompF [ECO103_0974] or ompN [ECO103_1512] or ompC [ECO103_2691]

37. L-arginine transport via diffusion (extracellular to periplasm) (ARGtex)
   L-Arginine [extracellular space] ⇌ L-Arginine [periplasm]
   Genes: phoE [ECO103_0256] or ompF [ECO103_0974] or ompN [ECO103_1512] or ompC [ECO103_2691]

38. L-ascorbate transport via diffusion (extracellular to periplasm) (ASCBtex)
   L-Ascorbate [extracellular space] ⇌ L-Ascorbate [periplasm]
   Genes: phoE [ECO103_0256] or ompF [ECO103_0974] or ompN [ECO103_1512] or ompC [ECO103_2691]

39. L-asparagine transport via diffusion (extracellular to periplasm) (ASNtex)
   L-Asparagine [extracellular space] ⇌ L-Asparagine [periplasm]
   Genes: phoE [ECO103_0256] or ompF [ECO103_0974] or ompN [ECO103_1512] or ompC [ECO103_2691]

40. Arsenite transport via diffusion (extracellular to periplasm) (ASO3tex)
   Arsenite [extracellular space] ⇌ Arsenite [periplasm]
   Genes: phoE [ECO103_0256] or ompF [ECO103_0974] or ompN [ECO103_1512] or ompC [ECO103_2691]

41. L-aspartate transport via diffusion (extracellular to periplasm) (ASPtex)
   L-Aspartate [extracellular space] ⇌ L-Aspartate [periplasm]
   Genes: phoE [ECO103_0256] or ompF [ECO103_0974] or ompN [ECO103_1512] or ompC [ECO103_2691]

42. Beta-alanine transport via diffusion (extracellular to periplasm) (BALAtex)
   Beta-Alanine [extracellular space] ⇌ Beta-Alanine [periplasm]
   Genes: phoE [ECO103_0256] or ompF [ECO103_0974] or ompN [ECO103_1512] or ompC [ECO103_2691]

43. Dihydroxyphenylacetaldehyde transport via diffusion (extracellular to periplasm) (34dhpactex)
   3,4-Dihydroxyphenylacetaldehyde [extracellular space] ⇌ 3,4-Dihydroxyphenylacetaldehyde [periplasm]
   Genes: phoE [ECO103_0256] or ompF [ECO103_0974] or ompN [ECO103_1512] or ompC [ECO103_2691]

44. 3AMP transport via diffusion (extracellular to periplasm) (3AMPtex)
   3 AMP [extracellular space] ⇌ 3 AMP [periplasm]
   Genes: phoE [ECO103_0256] or ompF [ECO103_0974] or ompN [ECO103_1512] or ompC [ECO103_2691]

45. 3CMP transport via diffusion (extracellular to periplasm) (3CMPtex)
   3 CMP [extracellular space] ⇌ 3 CMP [periplasm]
   Genes: phoE [ECO103_0256] or ompF [ECO103_0974] or ompN [ECO103_1512] or ompC [ECO103_2691]

46. 3GMP transport via diffusion (extracellular to periplasm) (3GMPtex)
   Guanosine 3 phosphate [extracellular space] ⇌ Guanosine 3 phosphate [periplasm]
   Genes: ompF [ECO103_0974] or ompN [ECO103_1512] or ompC [ECO103_2691] or phoE [ECO103_0256]

47. Biotin transport via diffusion (extracellular to periplasm) (BTNtex)
   Biotin [extracellular space] ⇌ Biotin [periplasm]
   Genes: ompC [ECO103_2691] or ompN [ECO103_1512] or phoE [ECO103_0256] or ompF [ECO103_0974]

48. Butanesulfonate transport via diffusion (extracellular to periplasm) (BUTSO3tex)
   Butanesulfonate [extracellular space] ⇌ Butanesulfonate [periplasm]
   Genes: phoE [ECO103_0256] or ompF [ECO103_0974] or ompN [ECO103_1512] or ompC [ECO103_2691]

49. L-Cysteinylglycine transport via diffusion (extracellular to periplasm) (CGLYtex)
   Cys Gly [extracellular space] ⇌ Cys Gly [periplasm]
   Genes: phoE [ECO103_0256] or ompF [ECO103_0974] or ompN [ECO103_1512] or ompC [ECO103_2691]

50. Choline transport via diffusion (extracellular to periplasm) (CHLtex)
   Choline [extracellular space] ⇌ Choline [periplasm]
   Genes: phoE [ECO103_0256] or ompF [ECO103_0974] or ompN [ECO103_1512] or ompC [ECO103_2691]

51. Butyrate transport via diffusion (extracellular to periplasm) (BUTtex)
   Butyrate (n-C4:0) [extracellular space] ⇌ Butyrate (n-C4:0) [periplasm]
   Genes: phoE [ECO103_0256] or ompF [ECO103_0974] or ompN [ECO103_1512] or ompC [ECO103_2691]

52. Calcium (Ca+2) transport via diffusion (extracellular to periplasm) (CA2tex), EC 3.6.3.8
   Calcium [extracellular space] ⇌ Calcium [periplasm]
   Genes: phoE [ECO103_0256] or ompF [ECO103_0974] or ompN [ECO103_1512] or ompC [ECO103_2691]

53. Chitobiose transport via diffusion (extracellular to periplasm) (CHTBStex)
   N,N'-diacetylchitobiose [extracellular space] ⇌ N,N'-diacetylchitobiose [periplasm]
   Genes: ompC [ECO103_2691] or ompF [ECO103_0974] or ompN [ECO103_1512] or phoE [ECO103_0256]

54. Citrate transport via diffusion (extracellular to periplasm) (CITtex)
   Citrate [extracellular space] ⇌ Citrate [periplasm]
   Genes: phoE [ECO103_0256] or ompF [ECO103_0974] or ompN [ECO103_1512] or ompC [ECO103_2691]

55. Cadmium (Cd+2) transport via diffusion (extracellular to periplasm) (CD2tex)
   Cadmium [extracellular space] ⇌ Cadmium [periplasm]
   Genes: phoE [ECO103_0256] or ompF [ECO103_0974] or ompN [ECO103_1512] or ompC [ECO103_2691]

56. Chloride (Cl-1) transport via diffusion (extracellular to periplasm) (CLtex)
   Chloride [extracellular space] ⇌ Chloride [periplasm]
   Genes: phoE [ECO103_0256] or ompF [ECO103_0974] or ompN [ECO103_1512] or ompC [ECO103_2691]

57. CMP transport via diffusion (extracellular to periplasm) (CMPtex)
   CMP [extracellular space] ⇌ CMP [periplasm]
   Genes: phoE [ECO103_0256] or ompF [ECO103_0974] or ompN [ECO103_1512] or ompC [ECO103_2691]

58. Chloramphenicol transport via diffusion (extracellular to periplasm) (CMtex)
   Chloramphenicol [extracellular space] ⇌ Chloramphenicol [periplasm]
   Genes: ompN [ECO103_1512] or ompC [ECO103_2691] or ompF [ECO103_0974] or phoE [ECO103_0256]

59. CO2 transport via diffusion (extracellular to periplasm) (CO2tex)
   CO2 [extracellular space] ⇌ CO2 [periplasm]
   Genes: phoE [ECO103_0256] or ompF [ECO103_0974] or ompN [ECO103_1512] or ompC [ECO103_2691]

60. Cobalt (Co+2) transport via diffusion (extracellular to periplasm) (COBALT2tex)
   Co2+ [extracellular space] ⇌ Co2+ [periplasm]
   Genes: phoE [ECO103_0256] or ompF [ECO103_0974] or ompN [ECO103_1512] or ompC [ECO103_2691]

61. 3-hydroxypropionate transport via diffusion (extracellular to periplasm) (3HPPtex)
   3-Hydroxypropanoate [extracellular space] ⇌ 3-Hydroxypropanoate [periplasm]
   Genes: ompN [ECO103_1512] or ompF [ECO103_0974] or ompC [ECO103_2691] or phoE [ECO103_0256]

62. L-cysteine transport via diffusion (extracellular to periplasm) (CYStex)
   L-Cysteine [extracellular space] ⇌ L-Cysteine [periplasm]
   Genes: phoE [ECO103_0256] or ompF [ECO103_0974] or ompN [ECO103_1512] or ompC [ECO103_2691]

63. D-carnitine transport via diffusion (extracellular to periplasm) (CRNDtex)
   D-Carnitine [extracellular space] ⇌ D-Carnitine [periplasm]
   Genes: ompN [ECO103_1512] or ompC [ECO103_2691] or ompF [ECO103_0974] or phoE [ECO103_0256]

64. Cytidine transport via diffusion (extracellular to periplasm) (CYTDtex)
   Cytidine [extracellular space] ⇌ Cytidine [periplasm]
   Genes: phoE [ECO103_0256] or ompF [ECO103_0974] or ompN [ECO103_1512] or ompC [ECO103_2691]

65. D-lactate transport via diffusion (extracellular to periplasm) (D_LACtex)
   D-Lactate [extracellular space] ⇌ D-Lactate [periplasm]
   Genes: phoE [ECO103_0256] or ompF [ECO103_0974] or ompN [ECO103_1512] or ompC [ECO103_2691]

66. L-carnitine transport via diffusion (extracellular to periplasm) (CRNtex)
   L-Carnitine [extracellular space] ⇌ L-Carnitine [periplasm]
   Genes: phoE [ECO103_0256] or ompF [ECO103_0974] or ompN [ECO103_1512] or ompC [ECO103_2691]

67. Cytosine transport via diffusion (extracellular to periplasm) (CSNtex)
   Cytosine [extracellular space] ⇌ Cytosine [periplasm]
   Genes: phoE [ECO103_0256] or ompF [ECO103_0974] or ompN [ECO103_1512] or ompC [ECO103_2691]

68. D-Alanine transport via diffusion (extracellular to periplasm) (DALAtex)
   D-Alanine [extracellular space] ⇌ D-Alanine [periplasm]
   Genes: phoE [ECO103_0256] or ompF [ECO103_0974] or ompN [ECO103_1512] or ompC [ECO103_2691]

69. DAMP transport via diffusion (extracellular to periplasm) (DAMPtex)
   DAMP [extracellular space] ⇌ DAMP [periplasm]
   Genes: phoE [ECO103_0256] or ompF [ECO103_0974] or ompN [ECO103_1512] or ompC [ECO103_2691]

70. Copper (Cu+2) transport via diffusion (extracellular to periplasm) (CU2tex)
   Copper [extracellular space] ⇌ Copper [periplasm]
   Genes: ompC [ECO103_2691] or phoE [ECO103_0256] or ompF [ECO103_0974] or ompN [ECO103_1512]

71. 2-dehydro-3-deoxy-D-gluconate transport via diffusion (extracellular to periplasm) (DDGLCNtex)
   2-Dehydro-3-deoxy-D-gluconate [extracellular space] ⇌ 2-Dehydro-3-deoxy-D-gluconate [periplasm]
   Genes: ompF [ECO103_0974] or ompN [ECO103_1512] or ompC [ECO103_2691] or phoE [ECO103_0256]

72. Copper (Cu+1) transport via diffusion (extracellular to periplasm) (CUtex)
   Cu+ [extracellular space] ⇌ Cu+ [periplasm]
   Genes: phoE [ECO103_0256] or ompF [ECO103_0974] or ompN [ECO103_1512] or ompC [ECO103_2691]

73. 1,5-Diaminopentane transport via diffusion (extracellular to periplasm) (DAPtex)
   1,5-Diaminopentane [extracellular space] ⇌ 1,5-Diaminopentane [periplasm]
   Genes: phoE [ECO103_0256] or ompF [ECO103_0974] or ompN [ECO103_1512] or ompC [ECO103_2691]

74. Cyanide transport via diffusion (extracellular to periplasm) (CYANtex)
   Hydrogen cyanide [extracellular space] ⇌ Hydrogen cyanide [periplasm]
   Genes: phoE [ECO103_0256] or ompF [ECO103_0974] or ompN [ECO103_1512] or ompC [ECO103_2691]

75. Cyanate transport via diffusion (extracellular to periplasm) (CYNTtex)
   Cyanate [extracellular space] ⇌ Cyanate [periplasm]
   Genes: phoE [ECO103_0256] or ompF [ECO103_0974] or ompN [ECO103_1512] or ompC [ECO103_2691]

76. D-cysteine transport via diffusion (extracellular to periplasm) (CYSDtex)
   D-Cysteine [extracellular space] ⇌ D-Cysteine [periplasm]
   Genes: phoE [ECO103_0256] or ompF [ECO103_0974] or ompN [ECO103_1512] or ompC [ECO103_2691]

77. Decanoate transport via diffusion (extracellular to periplasm) (DCAtex)
   Decanoate (n-C10:0) [extracellular space] ⇌ Decanoate (n-C10:0) [periplasm]
   Genes: phoE [ECO103_0256] or ompF [ECO103_0974] or ompN [ECO103_1512] or ompC [ECO103_2691]

78. DGMP transport via diffusion (extracellular to periplasm) (DGMPtex)
   DGMP [extracellular space] ⇌ DGMP [periplasm]
   Genes: phoE [ECO103_0256] or ompF [ECO103_0974] or ompN [ECO103_1512] or ompC [ECO103_2691]

79. DCMP transport via diffusion (extracellular to periplasm) (DCMPtex)
   DCMP [extracellular space] ⇌ DCMP [periplasm]
   Genes: phoE [ECO103_0256] or ompF [ECO103_0974] or ompN [ECO103_1512] or ompC [ECO103_2691]

80. Dimethyl sulfoxide transport via diffusion (extracellular to periplasm) (DMSOtex)
   Dimethyl sulfoxide [extracellular space] ⇌ Dimethyl sulfoxide [periplasm]
   Genes: phoE [ECO103_0256] or ompF [ECO103_0974] or ompN [ECO103_1512] or ompC [ECO103_2691]

81. Dimethyl sulfide transport via diffusion (extracellular to periplasm) (DMStex)
   Dimethyl sulfide [extracellular space] ⇌ Dimethyl sulfide [periplasm]
   Genes: phoE [ECO103_0256] or ompF [ECO103_0974] or ompN [ECO103_1512] or ompC [ECO103_2691]

82. Dopamine transport via diffusion (extracellular to periplasm) (DOPAtex)
   Dopamine [extracellular space] ⇌ Dopamine [periplasm]
   Genes: phoE [ECO103_0256] or ompF [ECO103_0974] or ompN [ECO103_1512] or ompC [ECO103_2691]

83. Deoxyguanosine transport via diffusion (extracellular to periplasm) (DGSNtex)
   Deoxyguanosine [extracellular space] ⇌ Deoxyguanosine [periplasm]
   Genes: phoE [ECO103_0256] or ompF [ECO103_0974] or ompN [ECO103_1512] or ompC [ECO103_2691]

84. Doxorubicin transport via diffusion (extracellular to periplasm) (DOXRBCNtex)
   Doxorubicin [extracellular space] ⇌ Doxorubicin [periplasm]
   Genes: ompN [ECO103_1512] or ompC [ECO103_2691] or ompF [ECO103_0974] or phoE [ECO103_0256]

85. D-serine transport via diffusion (extracellular to periplasm) (DSERtex)
   D-Serine [extracellular space] ⇌ D-Serine [periplasm]
   Genes: phoE [ECO103_0256] or ompF [ECO103_0974] or ompN [ECO103_1512] or ompC [ECO103_2691]

86. DTMP transport via diffusion (extracellular to periplasm) (DTMPtex)
   DTMP [extracellular space] ⇌ DTMP [periplasm]
   Genes: phoE [ECO103_0256] or ompF [ECO103_0974] or ompN [ECO103_1512] or ompC [ECO103_2691]

87. DUMP transport via diffusion (extracellular to periplasm) (DUMPtex)
   DUMP [extracellular space] ⇌ DUMP [periplasm]
   Genes: phoE [ECO103_0256] or ompF [ECO103_0974] or ompN [ECO103_1512] or ompC [ECO103_2691]

88. Dihydroxyacetone transport via diffusion (extracellular to periplasm) (DHAtex)
   Dihydroxyacetone [extracellular space] ⇌ Dihydroxyacetone [periplasm]
   Genes: phoE [ECO103_0256] or ompF [ECO103_0974] or ompN [ECO103_1512] or ompC [ECO103_2691]

89. Ethanolamine transport via diffusion (extracellular) (ETHAtex)
   Ethanolamine [extracellular space] ⇌ Ethanolamine [periplasm]
   Genes: phoE [ECO103_0256] or ompF [ECO103_0974] or ompN [ECO103_1512] or ompC [ECO103_2691]

90. Ethanesulfonate transport via diffusion (extracellular to periplasm) (ETHSO3tex)
   Ethanesulfonate [extracellular space] ⇌ Ethanesulfonate [periplasm]
   Genes: phoE [ECO103_0256] or ompF [ECO103_0974] or ompN [ECO103_1512] or ompC [ECO103_2691]

91. Ethanol transport via diffusion (extracellular to periplasm) (ETOHtex)
   Ethanol [extracellular space] ⇌ Ethanol [periplasm]
   Genes: phoE [ECO103_0256] or ompF [ECO103_0974] or ompN [ECO103_1512] or ompC [ECO103_2691]

92. Fructose 6-phosphate transport via diffusion (extracellular to periplasm) (F6Ptex)
   D-Fructose 6-phosphate [extracellular space] ⇌ D-Fructose 6-phosphate [periplasm]
   Genes: phoE [ECO103_0256] or ompF [ECO103_0974] or ompN [ECO103_1512] or ompC [ECO103_2691]

93. Formaldehyde transport via diffusion (extracellular to periplasm) (FALDtex)
   Formaldehyde [extracellular space] ⇌ Formaldehyde [periplasm]
   Genes: phoE [ECO103_0256] or ompF [ECO103_0974] or ompN [ECO103_1512] or ompC [ECO103_2691]

94. Iron (II) transport via diffusion (extracellular to periplasm) (FE2tex)
   Fe2+ [extracellular space] ⇌ Fe2+ [periplasm]
   Genes: phoE [ECO103_0256] or ompF [ECO103_0974] or ompN [ECO103_1512] or ompC [ECO103_2691]

95. Formate transport via diffusion (extracellular to periplasm) (FORtex)
   Formate [extracellular space] ⇌ Formate [periplasm]
   Genes: phoE [ECO103_0256] or ompF [ECO103_0974] or ompN [ECO103_1512] or ompC [ECO103_2691]

96. Iron (III) transport via diffusion (extracellular to periplasm) (FE3tex)
   Iron (Fe3+) [extracellular space] ⇌ Iron (Fe3+) [periplasm]
   Genes: phoE [ECO103_0256] or ompF [ECO103_0974] or ompN [ECO103_1512] or ompC [ECO103_2691]

97. D-fructose transport via diffusion (extracellular to periplasm) (FRUtex)
   D-Fructose [extracellular space] ⇌ D-Fructose [periplasm]
   Genes: phoE [ECO103_0256] or ompF [ECO103_0974] or ompN [ECO103_1512] or ompC [ECO103_2691]

98. Fructoselysine transporter via diffusion (extracellular) (FRULYStex)
   Fructoselysine [extracellular space] ⇌ Fructoselysine [periplasm]
   Genes: phoE [ECO103_0256] or ompF [ECO103_0974] or ompN [ECO103_1512] or ompC [ECO103_2691]

99. D-fructuronate transport via diffusion (extracellular) (FRUURtex)
   D-Fructuronate [extracellular space] ⇌ D-Fructuronate [periplasm]
   Genes: phoE [ECO103_0256] or ompF [ECO103_0974] or ompN [ECO103_1512] or ompC [ECO103_2691]

100. L-fucose transport via diffusion (extracellular to periplasm) (FUCtex)
   L-Fucose [extracellular space] ⇌ L-Fucose [periplasm]
   Genes: phoE [ECO103_0256] or ompF [ECO103_0974] or ompN [ECO103_1512] or ompC [ECO103_2691]

101. Fumarate transport via diffusion (extracellular to periplasm) (FUMtex)
   Fumarate [extracellular space] ⇌ Fumarate [periplasm]
   Genes: phoE [ECO103_0256] or ompF [ECO103_0974] or ompN [ECO103_1512] or ompC [ECO103_2691]

102. Fusidic acid transport via diffusion (extracellular to periplasm) (FUSAtex)
   Fusidic acid [extracellular space] ⇌ Fusidic acid [periplasm]
   Genes: ompN [ECO103_1512] or ompC [ECO103_2691] or ompF [ECO103_0974] or phoE [ECO103_0256]

103. D-galactose 1-phosphate transport via diffusion (extracellular to periplasm) (GAL1Ptex)
   Alpha-D-Galactose 1-phosphate [extracellular space] ⇌ Alpha-D-Galactose 1-phosphate [periplasm]
   Genes: phoE [ECO103_0256] or ompF [ECO103_0974] or ompN [ECO103_1512] or ompC [ECO103_2691]

104. Beta D-galactose transport via diffusion (extracellular to periplasm) (GALBDtex)
   Beta D-Galactose [extracellular space] ⇌ Beta D-Galactose [periplasm]
   Genes: phoE [ECO103_0256] or ompF [ECO103_0974] or ompN [ECO103_1512] or ompC [ECO103_2691]

105. D-glucose 1-phosphate transport via diffusion (G1Ptex)
   D-Glucose 1-phosphate [extracellular space] ⇌ D-Glucose 1-phosphate [periplasm]
   Genes: phoE [ECO103_0256] or ompF [ECO103_0974] or ompN [ECO103_1512] or ompC [ECO103_2691]

106. L-galactonate transport via diffusion (extracellular to periplasm) (GALCTNLtex)
   L-Galactonate [extracellular space] ⇌ L-Galactonate [periplasm]
   Genes: ompC [ECO103_2691] or ompN [ECO103_1512] or ompF [ECO103_0974] or phoE [ECO103_0256]

107. D-galactonate transport via diffusion (extracellular to periplasm) (GALCTNtex)
   D-Galactonate [extracellular space] ⇌ D-Galactonate [periplasm]
   Genes: phoE [ECO103_0256] or ompF [ECO103_0974] or ompN [ECO103_1512] or ompC [ECO103_2691]

108. D-galactarte transport via diffusion (extracellular to periplasm) (GALCTtex)
   D-Galactarate [extracellular space] ⇌ D-Galactarate [periplasm]
   Genes: phoE [ECO103_0256] or ompF [ECO103_0974] or ompN [ECO103_1512] or ompC [ECO103_2691]

109. Galactitol transport via diffusion (extracellular to periplasm) (GALTtex)
   Galactitol [extracellular space] ⇌ Galactitol [periplasm]
   Genes: phoE [ECO103_0256] or ompF [ECO103_0974] or ompN [ECO103_1512] or ompC [ECO103_2691]

110. D-galacturonate transport via diffusion (extracellular to periplasm) (GALURtex)
   D-Galacturonate [extracellular space] ⇌ D-Galacturonate [periplasm]
   Genes: phoE [ECO103_0256] or ompF [ECO103_0974] or ompN [ECO103_1512] or ompC [ECO103_2691]

111. Glycero-3-phosphocholine transport via diffusion (extracellular to periplasm) (G3PCtex)
   Sn-Glycero-3-phosphocholine [extracellular space] ⇌ Sn-Glycero-3-phosphocholine [periplasm]
   Genes: phoE [ECO103_0256] or ompF [ECO103_0974] or ompN [ECO103_1512] or ompC [ECO103_2691]

112. D-galactose transport via diffusion (extracellular to periplasm) (GALtex)
   D-Galactose [extracellular space] ⇌ D-Galactose [periplasm]
   Genes: phoE [ECO103_0256] or ompF [ECO103_0974] or ompN [ECO103_1512] or ompC [ECO103_2691]

113. Glycero-3-phosphoethanolamine transport via diffusion (extracellular to periplasm) (G3PEtex)
   Sn-Glycero-3-phosphoethanolamine [extracellular space] ⇌ Sn-Glycero-3-phosphoethanolamine [periplasm]
   Genes: ompF [ECO103_0974] or ompN [ECO103_1512] or ompC [ECO103_2691] or phoE [ECO103_0256]

114. D-glucosamine 6-phosphate transport via diffusion (extracellular to periplasm) (GAMAN6Ptex)
   D-Glucosamine 6-phosphate [extracellular space] ⇌ D-Glucosamine 6-phosphate [periplasm]
   Genes: phoE [ECO103_0256] or ompF [ECO103_0974] or ompN [ECO103_1512] or ompC [ECO103_2691]

115. DIMP transport via diffusion (extracellular to periplasm) (DIMPtex)
   DIMP C10H12N4O7P [extracellular space] ⇌ DIMP C10H12N4O7P [periplasm]
   Genes: phoE [ECO103_0256] or ompF [ECO103_0974] or ompN [ECO103_1512] or ompC [ECO103_2691]

116. D-glucosamine transport via diffusion (extracellular to periplasm) (GAMtex)
   D-Glucosamine [extracellular space] ⇌ D-Glucosamine [periplasm]
   Genes: phoE [ECO103_0256] or ompF [ECO103_0974] or ompN [ECO103_1512] or ompC [ECO103_2691]

117. Glycerophoglycerol transport via diffusion (extracellular to periplasm) (G3PGtex)
   Glycerophosphoglycerol [extracellular space] ⇌ Glycerophosphoglycerol [periplasm]
   Genes: phoE [ECO103_0256] or ompF [ECO103_0974] or ompN [ECO103_1512] or ompC [ECO103_2691]

118. Glycero-3-phospho-1-inositol transport via diffusion (extracellular to periplasm) (G3PItex)
   Sn-Glycero-3-phospho-1-inositol [extracellular space] ⇌ Sn-Glycero-3-phospho-1-inositol [periplasm]
   Genes: phoE [ECO103_0256] or ompF [ECO103_0974] or ompN [ECO103_1512] or ompC [ECO103_2691]

119. Gamma-butyrobetaine transport via diffusion (extracellular to periplasm) (GBBTNtex)
   Gamma-butyrobetaine [extracellular space] ⇌ Gamma-butyrobetaine [periplasm]
   Genes: phoE [ECO103_0256] or ompF [ECO103_0974] or ompN [ECO103_1512] or ompC [ECO103_2691]

120. Glycerophosphserine transport via diffusion (extracellular to periplasm) (G3PStex)
   Glycerophosphoserine [extracellular space] ⇌ Glycerophosphoserine [periplasm]
   Genes: phoE [ECO103_0256] or ompF [ECO103_0974] or ompN [ECO103_1512] or ompC [ECO103_2691]

121. Deoxyinosine transport via diffusion (extracellular to periplasm) (DINStex)
   Deoxyinosine [extracellular space] ⇌ Deoxyinosine [periplasm]
   Genes: phoE [ECO103_0256] or ompF [ECO103_0974] or ompN [ECO103_1512] or ompC [ECO103_2691]

122. Glucose 6-phosphate transport via diffusion (extracellular to periplasm) (G6Ptex)
   D-Glucose 6-phosphate [extracellular space] ⇌ D-Glucose 6-phosphate [periplasm]
   Genes: phoE [ECO103_0256] or ompF [ECO103_0974] or ompN [ECO103_1512] or ompC [ECO103_2691]

123. GDP transport via diffusion (extracellular to periplasm) (GDPtex)
   GDP [extracellular space] ⇌ GDP [periplasm]
   Genes: ompN [ECO103_1512] or ompC [ECO103_2691] or ompF [ECO103_0974] or phoE [ECO103_0256]

124. D-gluconate transport via diffusion (extracellular to periplasm) (GLCNtex)
   D-Gluconate [extracellular space] ⇌ D-Gluconate [periplasm]
   Genes: phoE [ECO103_0256] or ompF [ECO103_0974] or ompN [ECO103_1512] or ompC [ECO103_2691]

125. D-glucarate transport via diffusion (extracellular to periplasm) (GLCRtex)
   D-Glucarate [extracellular space] ⇌ D-Glucarate [periplasm]
   Genes: phoE [ECO103_0256] or ompF [ECO103_0974] or ompN [ECO103_1512] or ompC [ECO103_2691]

126. D-glucuronate 1-phosphate transport via diffusion (extracellular to periplasm) (GLCUR1Ptex)
   D-Glucuronate 1-phosphate [extracellular space] ⇌ D-Glucuronate 1-phosphate [periplasm]
   Genes: phoE [ECO103_0256] or ompF [ECO103_0974] or ompN [ECO103_1512] or ompC [ECO103_2691]

127. Glycerol-3-phosphate transport via diffusion (extracellular to periplasm) (GLYC3Ptex)
   Glycerol 3-phosphate [extracellular space] ⇌ Glycerol 3-phosphate [periplasm]
   Genes: phoE [ECO103_0256] or ompF [ECO103_0974] or ompN [ECO103_1512] or ompC [ECO103_2691]

128. D-glycerate transport via diffusion (extracellular to periplasm) (GLYCAtex)
   (R)-Glycerate [extracellular space] ⇌ (R)-Glycerate [periplasm]
   Genes: phoE [ECO103_0256] or ompF [ECO103_0974] or ompN [ECO103_1512] or ompC [ECO103_2691]

129. D-glucuronat transport via diffusion (extracellular to periplasm) (GLCURtex)
   D-Glucuronate [extracellular space] ⇌ D-Glucuronate [periplasm]
   Genes: phoE [ECO103_0256] or ompF [ECO103_0974] or ompN [ECO103_1512] or ompC [ECO103_2691]

130. Glucose transport via diffusion (extracellular to periplasm) (GLCtex_copy1)
   D-Glucose [extracellular space] ⇌ D-Glucose [periplasm]
   Genes: phoE [ECO103_0256] or ompF [ECO103_0974] or ompN [ECO103_1512] or ompC [ECO103_2691]

131. Glycolate transport via diffusion (extracellular to periplasm) (GLYCLTtex)
   Glycolate [extracellular space] ⇌ Glycolate [periplasm]
   Genes: phoE [ECO103_0256] or ompF [ECO103_0974] or ompN [ECO103_1512] or ompC [ECO103_2691]

132. Glycerol transport via diffusion (extracellular to periplasm) (GLYCtex)
   Glycerol [extracellular space] ⇌ Glycerol [periplasm]
   Genes: phoE [ECO103_0256] or ompF [ECO103_0974] or ompN [ECO103_1512] or ompC [ECO103_2691]

133. L-glutamine transport via diffusion (extracellular to periplasm) (GLNtex)
   L-Glutamine [extracellular space] ⇌ L-Glutamine [periplasm]
   Genes: phoE [ECO103_0256] or ompF [ECO103_0974] or ompN [ECO103_1512] or ompC [ECO103_2691]

134. Glycine transport via diffusion (extracellular to periplasm) (GLYtex)
   Glycine [extracellular space] ⇌ Glycine [periplasm]
   Genes: phoE [ECO103_0256] or ompF [ECO103_0974] or ompN [ECO103_1512] or ompC [ECO103_2691]